Pathway figure: EGFL6 regulates angiogenesis and osteogenesis in distraction osteogenesis via Wnt/Beta-catenin signaling
Paper: EGFL6 regulates angiogenesis and osteogenesis in distraction osteogenesis via Wnt/β-catenin signaling. Junjie Shen, et al. Stem Cell Res Ther. 2021;12:415. PMC8296592, F8
Possible Homo sapiens genes, matched automatically to the figure's text: CTNNB1, BMP2, RUNX2, VEGFA, EGFL6

Caption: Working model of EGFL6-mediated signaling, illustrating the coupling of angiogenesis and osteogenesis in the rat DO model. During the consolidation phase of bone remodeling, type H vessels form alongside newly developing bone and extend toward the distraction gap. In the bone marrow microenvironment, multiple cell types secrete angiogenic factors to support type H vessel formation. Osteoblast-lineage cells and ECs secrete VEGF-A. EGFL6 secreted by osteoblasts enhances VEGF-A expression in ECs to promote cell migration, tube formation, and branching, which further stimulates the formation of type H vessels during early consolidation phase. As a key regulatory factor, EGFL6 also promotes osteogenic differentiation of BMSCs into osteoblast-lineage cells, activated by the Wnt/β-catenin signaling pathway. EGFL6 also increases expression of the osteogenic proteins RUNX2, BMP2, and OCN, leading to faster restoration of the bone defect in the DO model. Abbreviations: ECs, endothelial cells; BMSCs, bone marrow mesenchymal stem cells; EGFL6, epidermal growth factor-like domain-containing protein 6; VEGF-A, vascular endothelial growth factor; RUNX2, Runt-related transcription factor 2; BMP2, bone morphogenetic protein 2; OCN, osteocalcin
